MNXR108328: HMR 6876

Reaction: H(+) (MNXM1) + L-dopa (MNXM279) + L-dopachrome (MNXM726109) = leucodopachrome (MNXM2390) + L-dopaquinone (MNXM729106)
Mass and charge balanced.
Compounds:
- H(+) (MNXM1; mnx:PROTON), H, charge 1, SMILES [H+]
- L-dopa (MNXM279; chebi:57504), C9H11NO4, charge 0, SMILES [NH3+][C@@H](CC1=CC=C(O)C(O)=C1)C(=O)[O-]
- L-dopachrome (MNXM726109; chebi:57509), C9H6NO4, charge -1, SMILES O=C1C=C2C[C@@H](C(=O)[O-])NC2=CC1=O
- leucodopachrome (MNXM2390; chebi:231766), C9H9NO4, charge 0, SMILES O=C([O-])[C@@H]1CC2=C(C=C(O)C(O)=C2)[NH2+]1
- L-dopaquinone (MNXM729106; chebi:57924), C9H9NO4, charge 0, SMILES [NH3+][C@@H](CC1=CC(=O)C(=O)C=C1)C(=O)[O-]

The same reaction in each source database:
- BiGG HMR_6876 (HMR 6876): 3,4-Dihydroxy-L-phenylalanine + L-Dopachrome = 2-Carboxy-2,3-dihydro-5,6-dihydroxyindole + L-dopaquinone
- KEGG R03672: L-Dopachrome + 3,4-Dihydroxy-L-phenylalanine <=> 2-Carboxy-2,3-dihydro-5,6-dihydroxyindole + Dopaquinone
- MetaCyc RXN-11369: leucodopachrome + dopaquinone => L-dopachrome + L-dopa
- ModelSEED rxn02609 (R03672): L-Dopa + L-Dopachrome = Dopaquinone + Leucodopachrome
- VMH HMR_6876: 2-Carboxy-2,3-dihydro-5,6-dihydroxyindole + L-dopaquinone => L-dopa + L-dopachromate
